ACSS1 (Acetyl-coenzyme A synthetase 2-like, mitochondrial, Q9NUB1), Homo sapiens

Lipid metabolism enzyme curated in SwissLipids (SLP:000000448). Curated reactions: 1.

1. ATP + (E)-hexadec-2-enoate + CoA => AMP + (2E)-hexadecenoyl-CoA + diphosphate (RHEA:36140)